Cyclamic acid
Organism: Homo sapiens

Receptors in cell-cell communication lists:
- TRPV1 (Transient receptor potential cation channel subfamily V member 1): listed by MetaLinksDB; metabolite activation; score 700